Pathway figure: Pediatric Pharmacogenomics: A systematic assessment of ontogeny and genetic variation to guide the design of statin studies in children
Paper: Pediatric Pharmacogenomics: A systematic assessment of ontogeny and genetic variation to guide the design of statin studies in children. Jonathan Wagner, et al. Pediatr Clin North Am. ;59(5):1017-1037. PMC5847265, F1
Possible Homo sapiens genes, matched automatically to the figure's text: HMGCR, FDFT1, CYP7A1, SQLE, SOAT1, SCARB1, LDLR, LRP1, APOB, APOC2, APOE, LPL, APOC3, APOC1, CETP, LIPC, PLTP, LCAT, APOA4, ABCA1, ABCG5, ABCG8

Caption: Statins as a class inhibit endogenous cholesterol production by competitive inhibition of HMG-CoA reductase (HMGCR), which catalyzes conversion of HMG-CoA to mevalonate, an early rate-limiting step in cholesterol synthesis. The effect of statins is shown in the context of genes involved in the metabolism and transport of plasma lipoproteins that affect atherosclerosis and cardiovascular disease risk. A more detailed description of individual genes and gene products can be found at http://www.pharmgkb.org/pathway/PA2031 (accessed May 14, 2012). The figure is copyrighted by the Pharmacogenomics Knowledgebase (PharmGKB; E.M. McDonagh, M. Whirl-Carrillo, Y. Garten, R.B. Altman and T.E. Klein. From pharmacogenomic knowledge acquisition to clinical applications: the PharmGKB as a clinical pharmacogenomic biomarker resource. Biomarkers in Medicine 2011;5:795–806), and permission to reproduce it is provided by PharmGKB and Stanford University. PharmGKB©.
